Organism: Caenorhabditis elegans

Sub-pathway: pyridoxal 5'-phosphate from pyridoxamine 5'-phosphate
Step 1 of 1: Putative pyridoxamine 5'-phosphate oxidase, gene F57B9.1, UniProt Q20939, EC 1.4.3.5
  pyridoxamine 5'-phosphate + O2 + H2O = pyridoxal 5'-phosphate + H2O2 + NH4(+) [RHEA:15817]
  pyridoxine 5'-phosphate + O2 = pyridoxal 5'-phosphate + H2O2 [RHEA:15149]
  Cofactors: FMN

Sub-pathway: pyridoxal 5'-phosphate from pyridoxine 5'-phosphate
Step 1 of 1: Putative pyridoxamine 5'-phosphate oxidase, gene F57B9.1, UniProt Q20939, EC 1.4.3.5
  pyridoxamine 5'-phosphate + O2 + H2O = pyridoxal 5'-phosphate + H2O2 + NH4(+) [RHEA:15817]
  pyridoxine 5'-phosphate + O2 = pyridoxal 5'-phosphate + H2O2 [RHEA:15149]
  Cofactors: FMN

Pathway: pyridoxal 5'-phosphate salvage (cofactor metabolism) in Caenorhabditis elegans.
